Organism: Homo sapiens
Source: CORUM
Cell line: primary skin fibroblasts; muscle mitochondria from patients
Purification: far western blotting; blue native page
Reference: PMID 12941961

Subunits (11):
- NDUFS2 (NADH:ubiquinone oxidoreductase core subunit S2): NADH dehydrogenase [ubiquinone] iron-sulfur protein 2, mitochondrial
- NDUFA9 (NADH:ubiquinone oxidoreductase subunit A9): NADH dehydrogenase [ubiquinone] 1 alpha subcomplex subunit 9, mitochondrial
- NDUFS4 (NADH:ubiquinone oxidoreductase subunit S4): NADH dehydrogenase [ubiquinone] iron-sulfur protein 4, mitochondrial
- NDUFA2 (NADH:ubiquinone oxidoreductase subunit A2): NADH dehydrogenase [ubiquinone] 1 alpha subcomplex subunit 2
- NDUFB6 (NADH:ubiquinone oxidoreductase subunit B6): NADH dehydrogenase [ubiquinone] 1 beta subcomplex subunit 6
- NDUFA6 (NADH:ubiquinone oxidoreductase subunit A6): NADH dehydrogenase [ubiquinone] 1 alpha subcomplex subunit 6
- NDUFS7 (NADH:ubiquinone oxidoreductase core subunit S7): NADH dehydrogenase [ubiquinone] iron-sulfur protein 7, mitochondrial
- NDUFV2 (NADH:ubiquinone oxidoreductase core subunit V2): NADH dehydrogenase [ubiquinone] flavoprotein 2, mitochondrial
- MT-ND1 (mitochondrially encoded NADH dehydrogenase 1): NADH-ubiquinone oxidoreductase chain 1
- NDUFS3 (NADH:ubiquinone oxidoreductase core subunit S3): NADH dehydrogenase [ubiquinone] iron-sulfur protein 3, mitochondrial
- NDUFS5 (NADH:ubiquinone oxidoreductase subunit S5): NADH dehydrogenase [ubiquinone] iron-sulfur protein 5

Complex: Respiratory chain complex I (intermediate), mitochondrial
Complex I is the first multiprotein complex of the OXPHOS system and participates in the formation of a proton gradient across the inner mitochondrial membrane coupled to transfer of electrons from NADH to ubiquinone.
Synonyms: NADH:ubiquinone oxidoreductase (EC 1.6.5.3)
Functions: mitochondrial inner membrane; oxidative phosphorylation; aerobic respiration; respiratory electron transport chain; protein-containing complex assembly; proton transmembrane transport
